enabled by CPX-1792 Scer
GO-CAM causal activity model. Organism: Saccharomyces cerevisiae S288C.
Gene products: CPX-1792

Activities:
1. activity of CPX-1792 [PMID 12093753]
   is causally upstream of or within DNA-templated transcription elongation [PMID 12093753]